# FGF19
Organism: Homo sapiens

Complexes listed under this subunit:
- FGF19 x2, KLB x2 [PDB; PDB:6nfj]
- FGF19 x2 [PDB; PDB:6ktr, PDB:2p23]
- FGF19-FGFR4-KLB complex, heparin induced: FGF19, FGFR4, KLB [CORUM; PMID 17627937]